4-oxo-2-nonenal
Daphnia magna, Comparative Toxicogenomics Database, MeSH C403894

Interactions in context:
- SNI protein results in increased reduction of 4-oxo-2-nonenal (PMID 35085582)
- [SNI protein results in increased reduction of 4-oxo-2-nonenal] which results in increased abundance of 4-hydroxy-2-nonenal (PMID 35085582)
